Relations of Homo sapiens C2CD4C in Comparative Toxicogenomics Database, through Pathway Commons
This database curates links between chemicals and genes. Its gene-to-gene pairs are inferred by rule, often only because both genes are linked to the same chemical, so the cited papers may not show a direct effect.

C2CD4C has its expression controlled by NOG [PMID 27188386].
C2CD4C is affected by 17beta-estradiol [PMID 31614463]; 4,4'-sulfonyldiphenol [PMID 31601247]; Resveratrol [PMID 23557933]; S-(1,2-dichlorovinyl)-L-cysteine [PMID 35811015]; acrylamide [PMID 32763439]; aflatoxin B1 [PMID 22100608]; benzo[a]pyrene [PMID 27901495, 30157460, 32234424]; bisphenol F [PMID 31601247]; dorsomorphin [PMID 27188386]; ethylparaben [PMID 37690743]; fulvestrant [PMID 31601247]; lipopolysaccharide [PMID 35811015]; pentanal [PMID 26079696]; phenylmercury acetate [PMID 26272509, 27188386]; valproic acid [PMID 29154799].